ERV3-1 (Homo sapiens): relations recorded in Comparative Toxicogenomics Database
Pathway Commons computed the links between genes from records about chemicals. Many just mean that two genes share a chemical or a treatment in the cited papers.

ERV3-1 is affected by 17beta-estradiol [PMID 31278978]; CGP 52608 [PMID 28238834]; acrylamide [PMID 32763439]; aflatoxin B1 [PMID 30157460]; benzo[a]pyrene [PMID 30157460]; bisphenol A [PMID 31278978]; cobalt dichloride [PMID 23847767]; doxorubicin [PMID 29803840]; ethanol [PMID 23378141]; folic acid [PMID 23378141]; sodium arsenite [PMID 22714537, 37682722]; sunitinib [PMID 31533062]; vorinostat [PMID 23847767].
ERV3-1 is in a complex with RORA.